MNXR169401: reaction in the MetaNetX namespace

Reaction: NADH + a fatty acid = a fatty aldehyde + NAD(+) + H2O
Not balanced or not checked.
Compounds:
- NADH (MNXM10; chebi:57945), C21H27N7O14P2, charge -2, SMILES NC(=O)C1=CN([C@@H]2O[C@H](COP(=O)([O-])OP(=O)([O-])OC[C@H]3O[C@@H](N4C=NC5=C4N=CN=C5N)[C@H](O)[C@@H]3O)[C@@H](O)[C@H]2O)C=CC1
- a fatty acid (MNXM1371144; chebi:28868), CO2*, charge -1, SMILES [*]C(=O)[O-]
- a fatty aldehyde (MNXM53135; chebi:35746), CHO*, charge 0, SMILES [*]C=O
- NAD(+) (MNXM8; chebi:57540), C21H26N7O14P2, charge -1, SMILES NC(=O)C1=CC=C[N+]([C@@H]2O[C@H](COP(=O)([O-])OP(=O)([O-])OC[C@H]3O[C@@H](N4C=NC5=C4N=CN=C5N)[C@H](O)[C@@H]3O)[C@@H](O)[C@H]2O)=C1
- H2O (WATER; mnx:WATER), H2O, charge 0, SMILES [H]O[H]

The same reaction in each source database:
- Rhea 49832: a fatty aldehyde + NAD(+) + H2O = a fatty acid + NADH + 2 H(+)
